Organism: Homo sapiens

Regulation collected from pathway and interaction resources:
1. CDK2 (Cyclin-dependent kinase 2) activates [this gene product] [HPRD, HPRD-phos, PhosphoPoint, PhosphoSite, SIGNOR, iPTMnet, phosphoELM; PMID 16582606, 17287340, 18212344, 18452278, 18669648, 18691976, 18707149, 18767875, 19007248, 19413330, 19415658, 19562805, 19651622, 19664994, 20058876, 20068231, 20166139, 15572359, 17081983, 25605337]
2. PRKACA (cAMP-dependent protein kinase catalytic subunit alpha) activates [this gene product] [DIP, HINT, HPRD, HuRI, IntAct, PhosphoNetworks, PhosphoPoint, SPIKE, Wang; PMID 24700472, 24855271, 15655353, 16376338, 17353931, 21614075, 24605759, 25477193, 32707033, 33961781, 35271311, 11834733, 9405392, 32296183, 17145710]
3. CAMKK2 (Calcium/calmodulin-dependent protein kinase kinase 2) activates [this gene product] [ACSN, Wang; PMID 15509864, 15980064, 16054095, 16054096, 17244528, 18692468, 19197243]
4. GSK3B (Glycogen synthase kinase-3 beta) activates [this gene product] [HINT, Wang; PMID 29568061, 32707033]
5. PRKX (cAMP-dependent protein kinase catalytic subunit PRKX) activates [this gene product] [HINT, HPRD, PhosphoPoint, Wang; PMID 10026146, 16491121]
6. CCNE2+CDK2 complex activates [this gene product] [SIGNOR; PMID 16582606]
7. CCNY+CDK16 complex activates [this gene product] [SIGNOR; PMID 25605337]
8. CDK16 (Cyclin-dependent kinase 16) activates [this gene product] [PhosphoSite, SIGNOR, iPTMnet; PMID 25605337]
9. CDK4 (Cyclin-dependent kinase 4) activates [this gene product] [HPRD, PhosphoNetworks, PhosphoPoint, Wang; PMID 16582606]
10. EGFR (Epidermal growth factor receptor) acts on [this gene product] [CancerCellMap, HPRD, NetPath, PhosphoPoint, SPIKE, Wang; PMID 9050991]
11. ITGA4 (Integrin alpha-4) activates [this gene product] [HPRD, Wang; PMID 17369818]
12. PDE4DIP (Myomegalin) activates [this gene product] [SIGNOR; PMID 21569246]
13. PJA2 (E3 ubiquitin-protein ligase Praja-2) inhibits [this gene product] [SIGNOR; PMID 21423175]
14. PRKG1 (cGMP-dependent protein kinase 1) activates [this gene product] [PhosphoSite, SIGNOR; PMID 29378851]
15. Signalling regulators without a cited paper, each activates [this gene product]: CAMK2A, MAPK1, MAPK9, RPS6KA1 [PhosphoNetworks, Wang]; CD2, CD247, FGFR1, FN1, ITGB1, MAP4K5, PDPK1, PRKCD, PTK2B, PTK6, RAPGEF5, SYK, WEE1, YES1 [Wang]
16. E2F6 (Transcription factor E2F6) induces transcription of [this gene product] [HTRI, HTRIdb, DoRothEA confidence D; PMID 12909625]
17. FOXD1 (Forkhead box protein D1) induces transcription of [this gene product] [ExTRI, NTNU.Curated; PMID 11943768]
18. FOXD2 (Forkhead box protein D2) induces transcription of [this gene product] [ExTRI, GOA, SIGNOR; PMID 12621056]
19. FOXP3 (Forkhead box protein P3) regulates transcription of [this gene product] [HTRIdb; PMID 20554955]
20. Phosphorylation at Ser83 by CDK2 [HPRD, KEA, PhosphoSite, SIGNOR, phosphoELM; PMID 16582606, 17287340, 18212344, 18452278, 18669648, 18691976, 18707149, 18767875, 19007248, 19413330, 19415658, 19562805, 19651622, 19664994, 20058876, 20068231, 20166139, 15572359, 17081983]; CCNE2 [HPRD, KEA, PhosphoSite, SIGNOR, phosphoELM; PMID 16582606, 17287340, 18212344, 18452278, 18669648, 18691976, 18707149, 18767875, 19007248, 19413330, 19415658, 19562805, 19651622, 19664994, 20058876, 20068231, 20166139, 15572359, 17081983]; CDK16 [PhosphoSite, SIGNOR; PMID 25605337]; CCNY [SIGNOR; PMID 25605337]
21. Phosphorylation at Ser101 by PRKG1 [PhosphoSite, SIGNOR; PMID 29378851]
22. Phosphorylation at Thr209 by CDK2 [HPRD, KEA; PMID 16582606]
23. Binding partners, no direction known: AKAP1 [HINT, HPRD, Lit-BM-17, SPIKE; PMID 10764601, 12634056, 9065479]; AKAP10 [HINT, HPRD, Lit-BM-17, SPIKE; PMID 9326583, 16189514]; AKAP4 [HINT, HPRD, Lit-BM-17; PMID 12606363, 9852104]; AKAP7 [HINT, HPRD, HuRI; PMID 12804576]; AKAP7 [HINT, HPRD, HuRI; PMID 12804576]; ARFGEF2 [HINT, HPRD, Lit-BM-17; PMID 12571360, 19332778]; C2orf88 [HPRD, HuRI, IntAct, SPIKE; PMID 16189514, 31515488, 32296183]; GAB2 [Cui2007, Wang]; GABARAPL1 [SPIKE; PMID 20562859]; GRB2 [HPRD, NetPath, SPIKE, Wang; PMID 9050991, 16189514]; MYO7A [HPRD, Lit-BM-17; PMID 10889203]; NUAK1 [HINT, SPIKE; PMID 17353931, 32707033, 17145710]; PIAS2 [Cui2007, Wang]; PLEKHF2 [HPRD, IntAct, SPIKE; PMID 16189514, 19060904]; [this gene product] [DIP, HINT, Lit-BM-17, NetPath; PMID 20133847, 12634056, 20215566, 9050991]; PRKAR1B [HINT, HPRD, HuRI, IntAct, Lit-BM-17, Wang; PMID 12634056, 33961781, 8407966, 32296183, 26186194]; PRPF40A [HPRD, SPIKE; PMID 15231748, 16713569]; PYCARD [HPRD, SPIKE; PMID 16189514]; RFC2 [HPRD, SPIKE; PMID 15096576, 17145710]; SMAD2 [HPRD, SPIKE; PMID 15231748]; WNK1 [SPIKE; PMID 20936779]; ZBED1 [HINT, IntAct, Lit-BM-17; PMID 33961781, 21900206, 26186194]

Intercellular roles and location: intracellular, plasma membrane, receptor
NetPath pathways: Epidermal growth factor receptor (EGFR); Follicle-stimulating hormone (FSH)

Target: PRKAR1A
Identifier: P10644
Protein name: cAMP-dependent protein kinase type I-alpha regulatory subunit